a 3beta-hydroxy-4alpha-methylsteroid-4beta-carboxylate (cpd38433) in ModelSEED biochemistry

formula C21H32O3R, charge -1; SMILES *C1CCC2C3CCC4C(C)(CC[C@H](O)[C@]4(C)C(=O)[O-])C3CCC12C

Synonyms: a 3beta-hydroxy-4beta-carboxy-4alpha-methylsteroid

MetaCyc 3beta-OH-4b-carboxy-4a-methyl-sterols; ChEBI 143569

Formed in:
- 3 NADH + 3 O2 + 2 H+ + a 3beta-hydroxy-4,4-dimethylsteroid <=> 4 H2O + 3 NAD + a 3beta-hydroxy-4alpha-methylsteroid-4beta-carboxylate (rxn54786)
- NADH + O2 + a 3beta-hydroxy-4beta-formyl-4alpha-methylsteroid <=> H2O + NAD + a 3beta-hydroxy-4alpha-methylsteroid-4beta-carboxylate (rxn54790)
Consumed in:
- NAD + a 3beta-hydroxy-4alpha-methylsteroid-4beta-carboxylate <=> NADH + CO2 + a 4alpha-methyl-3-oxosteroid (rxn54795)
- NADP + a 3beta-hydroxy-4alpha-methylsteroid-4beta-carboxylate <=> NADPH + CO2 + a 4alpha-methyl-3-oxosteroid (rxn54796)
- NAD-P-OR-NOP + a 3beta-hydroxy-4alpha-methylsteroid-4beta-carboxylate <=> CO2 + NADH-P-OR-NOP + a 4alpha-methyl-3-oxosteroid (rxn58351)